Curated chemical-gene interactions, Comparative Toxicogenomics Database
Organism: Mus musculus

The compound results in decreased expression of mRNA:
- Acvr1, Igf1r (PMID 39800278)
- Il12b (PMID 10065739)

Effects on cell and tissue processes:
- the compound results in decreased cholesterol homeostasis, in Blood, Plasma (PMID 39800278)
- the compound results in decreased estrous cycle, in Genitalia, Female (PMID 39800278)
- the compound results in decreased lipid homeostasis, in Blood, Serum (PMID 39800278)
- the compound results in decreased lipid homeostasis, in Blood, Plasma (PMID 39800278)
- the compound affects luteinization, in Genitalia, Female (PMID 39800278)
- the compound results in increased ovarian follicle atresia, in Genitalia, Female, Ovary, Ovarian Follicle (PMID 39800278)
- the compound results in increased positive regulation of triglyceride biosynthetic process, in Blood, Plasma (PMID 39800278)

Compound: Soybean Oil (MeSH D013024)
